Causal activity model. Organism: Danio rerio.

1. activity of clcn7 [PMID 38294065]
   is causally upstream of or within phagocytosis, engulfment [PMID 38294065]
Other statements:
- clcn7
- molecular_function
- phagocytosis, engulfment

Gene products: clcn7

Model: Phagocytosis, engulfment enabled by clcn7 Drer